CD55 (CD55 molecule, decay accelerating factor for complement (Cromer blood group))
Signalling relations curated in SPIKE. Organism: Homo sapiens.

Downstream: CD55 inhibits (-) C3. Extracted automatically from Kegg XML filespath:hsa04610
Interacts with: FYN (IP) [PMID 16713569]; LCK (IP) [PMID 16189514]; CD14 (IP) [PMID 16189514]